Biotin biosynthesis in Clostridium botulinum (strain Kyoto / Type A2)

Class: Cofactor biosynthesis

Sub-pathway: biotin from 7,8-diaminononanoate
Step 1 of 2: ATP-dependent dethiobiotin synthetase BioD, gene bioD (CLM_2467), UniProt C1FR34, EC 6.3.3.3
  (7R,8S)-7,8-diammoniononanoate + CO2 + ATP = (4R,5S)-dethiobiotin + ADP + phosphate + 3 H(+) [RHEA:15805]
  Cofactors: Mg(2+)
  Location: Cytoplasm
  Function: Catalyzes a mechanistically unusual reaction, the ATP-dependent insertion of CO2 between the N7 and N8 nitrogen atoms of 7,8-diaminopelargonic acid (DAPA, also called 7,8-diammoniononanoate) to form a ureido ring.
  Evidence for the pathway: by sequence model
